Inhibitory receptors modulate the PI3K/AKT/mTOR pathway to influence B cell fate decisions
Signaling Activation and Modulation in Extrafollicular B Cell Responses. Julian Staniek, et al. Immunol Rev. 2025 Feb 07;330(1). PMC11803499, F4

Inhibitory receptors modulate the PI3K/AKT/mTOR pathway to influence B cell fate decisions. Upon activation, B cells express several inhibitory or regulatory receptors, such as CD22, FcγRIIb, CD45, CD148, and FAS. These receptors are often associated with, or induce the activity of phosphatases like SHIP‐1, SHP‐1, SHP‐2, or PTEN, which counteract PI3K activity. A critical nodal point in this regulation is the mTORC1 inhibitor TSC complex (TSC1/TSC2), where multiple signaling pathways converge. Alternative activation can induce mTORC1 and mTORC2 activity, which are also subject to distinct regulatory mechanisms. Specific inhibitors can target different components of these signaling pathways, and those discussed in the text are indicated. Positive regulators are shown in red, negative regulators in blue, and pharmacological inhibitors in magenta. Phosphorylation of specific intermediates is highlighted in yellow. Arrows in the figure represent cross‐talk between different pathways, with a particular focus on the regulation of the PI3K/AKT/mTOR pathway

Text mining of the figure suggests these Homo sapiens genes: CD40, BCR, RICTOR, DEPTOR, TSC1, TSC2, FAS, RHEB, CD22, PTEN
